Sophoradiol (cpd20980) in ModelSEED biochemistry

formula C30H50O2, charge 0, mass 442.0; SMILES CC1(C)C[C@@H](O)[C@]2(C)CC[C@]3(C)C(=CC[C@@H]4[C@@]5(C)CC[C@H](O)C(C)(C)[C@@H]5CC[C@]43C)[C@@H]2C1; InChIKey ZEGUWBQDYDXBNS-FVFJQADASA-N

Synonyms: (3beta,22beta)-olean-12-ene-3,22-diol; Olean-12-ene-3beta,22beta-diol; olean-12-ene-3beta,22beta-diol

KEGG C19733; MetaCyc CPD-7609; ChEBI 62458

Formed in:
- NADPH + O2 + H+ + beta-Amyrin => H2O + NADP + Sophoradiol (rxn24600, EC 1.14.13.-)
- O2 + beta-Amyrin + Reduced flavin <=> H2O + H+ + Flavin + Sophoradiol (rxn41710, EC 1.14.14.M31)
Consumed in:
- O2 + AH2 + Sophoradiol <=> H2O + Soyasapogenol B + A (rxn16447, EC 1.14.99.43)
- O2 + Sophoradiol + Donor-H2 <=> H2O + Soyasapogenol B + Acceptor (rxn24601, EC 1.14.99.43)
- O2 + Sophoradiol + Reduced flavin <=> H2O + H+ + Soyasapogenol B + Flavin (rxn48465)
- O2 + Sophoradiol + reduced [NADPH--hemoprotein reductase] <=> H2O + H+ + Soyasapogenol B + oxidized [NADPH--hemoprotein reductase] (rxn49988)